Trinitrobenzenesulfonic Acid
Cavia, Comparative Toxicogenomics Database, MeSH D014302

Trinitrobenzenesulfonic Acid results in increased expression of mRNA:
- PTGER1, PTGER2, PTGIR, PTGIS, PTGS2 (PMID 25526689)

Trinitrobenzenesulfonic Acid affects the expression of mRNA:
- HPGD, PTGES (PMID 25526689)

Trinitrobenzenesulfonic Acid results in decreased expression of mRNA:
- PTGER4, PTGS1 (PMID 25526689)

Trinitrobenzenesulfonic Acid results in increased activity of protein:
- MPO (PMID 25526689)

Effects on cell and tissue processes:
- Trinitrobenzenesulfonic Acid results in increased prostaglandin production involved in inflammatory response, in Mesentery, Lymphatic Vessels (PMID 25526689)
- Trinitrobenzenesulfonic Acid results in increased prostaglandin production involved in inflammatory response, in Ileum (PMID 25526689)
